Data on one enzyme class from the literature (BRENDA) (part 26 of 31)

Enzyme: EC 2.7.10.2: non-specific protein-tyrosine kinase.
Names used:
- Bruton's tyrosine kinase; Mus musculus, Homo sapiens [Rawlings 1993, Nore 2003, Lopez-Herrera 2007, Murayama 2008, Lee 2008b, Lee 2008c, MacPartlin 2008, Marcotte 2010, Nuendel 2013, De Lucca 2016, Zou 2016]
- Bruton's tyrosine kinase PH domain; Homo sapiens [Murayama 2008]
- Brutons tyrosine kinase; Mus musculus, Homo sapiens [Ortolano 2006, Doyle 2007, Dinh 2007, Schmidt 2006, Lopez-Herrera 2007, Perez de Diego 2008, Jongstra-Bilen 2008]
- Btk; Mus musculus, Homo sapiens [Rawlings 1993, Nore 2003, Ortolano 2006, Doyle 2007, Dinh 2007, Schmidt 2006, Lopez-Herrera 2007, Hantschel 2007, Murayama 2008, Shinohara 2008, Perez de Diego 2008, Lee 2008b, Lee 2008c, Jongstra-Bilen 2008, MacPartlin 2008, Bao 2012, Marcotte 2010, Nuendel 2013, De Lucca 2016, Zou 2016]
- Btk tyrosine kinase; Homo sapiens [Hantschel 2007, Palmer 2008]
- c-ABL; Homo sapiens [Brdicka 2005, Jing 2007, Lin 2008b, Tong 2013, He 2010, Ko 2010, Reuven 2015]
- c-Abl tyrosine kinase; Homo sapiens [Jing 2007, Nagar 2006, Xiong 2008, Huang 2008, Lin 2008b, Badger 2016]
- c-Abl tyrosine kinase (isoforms 1a and 1b); Homo sapiens [Sirvent 2008]
- c-Fes protein-tyrosine kinase; Homo sapiens [Takashima 2003, Laurent 2004]
- c-Fes tyrosine kinase; Homo sapiens [Takashima 2003, Laurent 2004]
- C-SRC; eukaryota, Homo sapiens, Gallus gallus [Adams 2001, Lin 2008a, Ma 2012, Lin 2013, Wu 2015, Zhang 2014]
- C-SRC kinase; Homo sapiens [Backlund 2005]
- c-Src nonreceptor tyrosine kinase; Homo sapiens [Hu 2007]
- c-Src protein tyrosine kinase; Homo sapiens [Xu 2004]
- c-Src tyrosine kinase; Homo sapiens, Rattus norvegicus [Radi 2008, Alvarez 2008, Amanchy 2008]
- C-terminal Src kinase; eukaryota, Homo sapiens [Adams 2001, Roskoski 2004, Lin 2005b, Mikkola 2003, Lee 2003, Chong 2006, Lee 2006]
- C-YES; Homo sapiens [Zhang 2014]
- calcium-dependent tyrosine kinase PYK2; Mus musculus [Matsui 2007]
- CARD-containing interleukin-1 beta converting enzyme associated kinase; Homo sapiens [Thome 1998]
- CARDIAK; Homo sapiens [Thome 1998]
- cell-surface receptor daf-1; Caenorhabditis elegans [Georgi 1990]
- cell-surface receptor daf-4; Caenorhabditis elegans [Estevez 1993]
- cellular form of the transforming agent of Rous sarcoma virus; eukaryota [Adams 2001]
- CHK; Homo sapiens [Mikkola 2003, Ayrapetov 2003, Chong 2006]
- Chk tyrosine kinase; Homo sapiens [Nakayama 2006]
- Chk1; Homo sapiens [Bain 2003]
- Csk; eukaryota, Homo sapiens, Mus musculus [Adams 2001, Roskoski 2004, Bain 2003, Lin 2005a, Lin 2005b, Mikkola 2003, Lee 2003, Ayrapetov 2003, McGarrigle 2006, Chong 2006, Lee 2006]
- Csk homologous kinase; Homo sapiens [Mikkola 2003]
- Csk protein-tyrosine kinase; Homo sapiens [Lin 2003]
- CSK-homologous kinase; Homo sapiens [Chong 2006]
- Ctk; Mus musculus [Kaneko 1995]
- cytoplasmic protein tyrosine kinase; Homo sapiens [Hollosy 2004]
- cytoplasmic tyrosine-protein kinase BMX; Homo sapiens [Qiu 1998, Tamagnone 1994]
- Dfak65; Drosophila melanogaster [Fujimoto 1999]
- Dwee1; Drosophila melanogaster [Campbell 1995]
- EphB4; Mammalia [Bardelle 2008]
- ETK; Escherichia coli K-12, Homo sapiens [Lacour 2006, Semaan 2008]
- Etk/BMX; Homo sapiens [Semaan 2008]
- FADK1; Homo sapiens [Angelucci 2007]
- FADK2; Homo sapiens [Angelucci 2007]
- FAK; Drosophila melanogaster, Rattus norvegicus, Mus musculus, Homo sapiens [Fujimoto 1999, Burgaya 1996, Angelucci 2007, Shani 2009, de Heer 2008]
- FAK2; Homo sapiens [Angelucci 2007]
- Fer protein-tyrosine kinase; Mus musculus [Senis 2003]
- FER tyrosine kinase; Homo sapiens [Hao 1991, Hao 1989, Nishisho 1991, Fei 2010]
- Fes; Homo sapiens [Takashima 2003, Kim 2003a]
- Fes tyrosine kinase; Homo sapiens [Kim 2003a]
- Fgr; Homo sapiens, Mus musculus, Rattus norvegicus [Roskoski 2004, Hollosy 2004, Meyn 2005, Okutani 2006]
- focal adhesion kinase; Drosophila melanogaster, Mus musculus, Rattus norvegicus [Fujimoto 1999, Burgaya 1997, Burgaya 1996, Shani 2009]
- focal adhesion protein tyrosine; Mus musculus, Homo sapiens [Angelucci 2007]
- FPS; Homo sapiens [Hollosy 2004]
- Fps/Fes protein-tyrosine kinase; Mus musculus [Senis 2003]
- Fps/Fes tyrosine kinase; Mus musculus [Sangrar 2004]
- FRK; Homo sapiens [Roskoski 2004, Yang 2010]
- Fyn; Homo sapiens, Mus musculus, Rattus norvegicus, Danio rerio [Roskoski 2004, Grossmann 2004, Crosby 2003, Brdicka 2005, Meyn 2005, Okutani 2006, Tang 2007, Liu 2006, Beacham 2007, Pereira 2007, Lemeer 2007, Zhang 2014]
- Fyn kinase; Homo sapiens [Clark 2005, Beacham 2007]
- Fyn tyrosine kinase; Homo sapiens [Crosby 2003, Xu 2007, Liu 2006, Beacham 2007]
- fyn-related kinase; Homo sapiens [Yang 2010]
- HCK; Homo sapiens, Mus musculus, Rattus norvegicus [Horita 1998, Roskoski 2004, Piccardoni 2004, Meyn 2005, Okutani 2006, Baldwin 2014, Zhang 2014]
- hck-tr (truncated form of the src-related tyrosine kinase hck); Bos taurus [Bordeleau 2008]
- Hematopoietic consensus tyrosine-lacking kinase; Homo sapiens [Sakano 1994]
- hFAK; Homo sapiens [Andre 1993]
- Hrr25p; Saccharomyces cerevisiae [Zhu 2000]
- HYL; Homo sapiens [Sakano 1994]
- IL-1R-associated kinase; Homo sapiens [Muzio 1997]
- Ime2p; Saccharomyces cerevisiae [Zhu 2000]
- integrin-linked protein kinase; Mus musculus [Li 1997]
- integrin-linked protein kinase 1; Homo sapiens [Delcommenne 1998, Dedhar 2000, Hannigan 1996]
- integrin-linked protein kinase 76; Homo sapiens [Janji 2000]
- interleukin-1 receptor-associated kinase 1; Homo sapiens, Mus musculus [Cao 1996, Trofimova 1996]
- interleukin-1 receptor-associated kinase-81; Homo sapiens [Muzio 1997]
- IRAK; Homo sapiens [Cao 1996]
- IRAK-81; Homo sapiens [Muzio 1997]
- Itk; Homo sapiens [Nore 2003]
- JAK; Homo sapiens, Rattus norvegicus, Drosophila melanogaster [Kim 2003b, Liang 2009, Issigonis 2009]
- Jak tyrosine kinase; Homo sapiens [Monroe 2009]
- Jak-3 Janus kinase; Mus musculus [Witthuhn 1994]
- Jak1; Mus musculus, Homo sapiens [Ghoreschi 2009, Lee 2009b, Walz 2008, Burger 2009, Li 2010a, Monroe 2009, Yamaoka 2009, Vainchenker 2008, Yogo 2016]
- JAK1 kinase; Cyprinus carpio [Chang 1996]

References:
[Horita 1998] Horita, D.A.; Baldisseri, D.M.; Zhang, W.; Altieri, A.S.; Smithgall, T.E.; Gmeiner, W.H.; Byrd, R.A. Solution structure of the human Hck SH3 domain and identification of its ligand binding site (1998), J. Mol. Biol., 278, 253-265.
[Hao 1991] Hao, Q.L.; Ferris, D.K.; White, G.; Heisterkamp, N.; Groffen, J. Nuclear and cytoplasmic location of the FER tyrosine kinase (1991), Mol. Cell. Biol., 11, 1180-1183.
[Hao 1989] Hao, Q.L.; Heisterkamp, N.; Groffen, J. Isolation and sequence analysis of a novel human tyrosine kinase gene (1989), Mol. Cell. Biol., 9, 1587-1593.
[Nishisho 1991] Nishisho, I.; Nakamura, Y.; Miyoshi, Y.; Miki, Y.; Ando, H.; Horii, A.; Koyama, K.; Utsunomiya, J.; Baba, S.; Hedge, P. Mutations of chromosome 5q21 genes in FAP and colorectal cancer patients (1991), Science, 253, 665-669.
[Rawlings 1993] Rawlings, D.J.; Saffran, D.C.; Tsukada, S.; Largaespada, D.A.; Grimaldi, J.C.; Cohen, L.; Mohr, R.N.; Bazan, J.F.; Howard, M.; Copeland, N.G.; et al. Mutation of unique region of Bruton's tyrosine kinase in immunodeficient XID mice (1993), Science, 261, 358-361.
[Kaneko 1995] Kaneko, Y.; Nonoguchi, K.; Fukuyama, H.; Takano, S.; Higashitsuji, H.; Nishiyama, H.; Takenawa, J.; Nakayama, H.; Fujita, J. Presence of alternative 5' untranslated sequences and identification of cells expressing ctk transcripts in the brain and testis (1995), Oncogene, 10, 945-952.
[Sakano 1994] Sakano, S.; Iwama, A.; Inazawa, J.; Ariyama, T.; Ohno, M.; Suda, T. Molecular cloning of a novel non-receptor tyrosine kinase, HYL (hematopoietic consensus tyrosine-lacking kinase) (1994), Oncogene, 9, 1155-1161.
[Qiu 1998] Qiu, Y.; Robinson, D.; Pretlow, T.G.; Kung, H.J. Etk/Bmx, a tyrosine kinase with a pleckstrin-homology domain, is an effector of phosphatidylinositol 3'-kinase and is involved in interleukin 6-induced neuroendocrine differentiation of prostate cancer cells (1998), Proc. Natl. Acad. Sci. USA, 95, 3644-3649.
[Tamagnone 1994] Tamagnone, L.; Lahtinen, I.; Mustonen, T.; Virtaneva, K.; Francis, F.; Muscatelli, F.; Alitalo, R.; Smith, C.I.; Larsson, C.; Alitalo, K. BMX, a novel nonreceptor tyrosine kinase gene of the BTK/ITK/TEC/TXK family located in chromosome Xp22.2 (1994), Oncogene, 9, 3683-3688.
[Chang 1996] Chang, M.S.; Chang, G.D.; Leu, J.H.; Huang, F.L.; Chou, C.K.; Huang, C.J.; Lo, T.B. Expression, characterization, and genomic structure of carp JAK1 kinase gene (1996), DNA Cell Biol., 15, 827-844.
[Witthuhn 1994] Witthuhn, B.A.; Silvennoinen, O.; Miura, O.; Lai, K.S.; Cwik, C.; Liu, E.T.; Ihle, J.N. Involvement of the Jak-3 Janus kinase in signalling by interleukins 2 and 4 in lymphoid and myeloid cells (1994), Nature, 370, 153-157.
[Fujimoto 1999] Fujimoto, J.; Sawamoto, K.; Okabe, M.; Takagi, Y.; Tezuka, T.; Yoshikawa, S.; Ryo, H.; Okano, H.; Yamamoto, T. Cloning and characterization of Dfak56, a homolog of focal adhesion kinase, in Drosophila melanogaster (1999), J. Biol. Chem., 274, 29196-29201.
[Burgaya 1997] Burgaya, F.; Toutant, M.; Studler, J.M.; Costa, A.; Le Bert, M.; Gelman, M.; Girault, J.A. Alternatively spliced focal adhesion kinase in rat brain with increased autophosphorylation activity (1997), J. Biol. Chem., 272, 28720-28725.
[Burgaya 1996] Burgaya, F.; Girault, J.A. Cloning of focal adhesion kinase, pp125FAK, from rat brain reveals multiple transcripts with different patterns of expression (1996), Brain Res. Mol. Brain Res., 37, 63-73.
[Andre 1993] Andre, E.; Becker-Andre, M. Expression of an N-terminally truncated form of human focal adhesion kinase in brain (1993), Biochem. Biophys. Res. Commun., 190, 140-147.
[Adams 2001] Adams, J.A. Kinetic and catalytic mechanisms of protein kinases (2001), Chem. Rev., 101, 2271-2290.
[Delcommenne 1998] Delcommenne, M.; Tan, C.; Gray, V.; Rue, L.; Woodgett, J.; Dedhar, S. Phosphoinositide-3-OH kinase-dependent regulation of glycogen synthase kinase 3 and protein kinase B/AKT by the integrin-linked kinase (1998), Proc. Natl. Acad. Sci. USA, 95, 11211-11216.
[Estevez 1993] Estevez, M.; Attisano, L.; Wrana, J.L.; Albert, P.S.; Massague, J.; Riddle, D.L. The daf-4 gene encodes a bone morphogenetic protein receptor controlling C. elegans dauer larva development (1993), Nature, 365, 644-649.
[Georgi 1990] Georgi, L.L.; Albert, P.S.; Riddle, D.L. Daf-1, a C. elegans gene controlling dauer larva development, encodes a novel receptor protein kinase (1990), Cell, 61, 635-645.
[Janji 2000] Janji, B.; Melchior, C.; Vallar, L.; Kieffer, N. Cloning of an isoform of integrin-linked kinase (ILK) that is upregulated in HT-144 melanoma cells following TGF-beta1 stimulation (2000), Oncogene, 19, 3069-3077.
[Li 1997] Li, F.; Liu, J.; Mayne, R.; Wu, C. Identification and characterization of a mouse protein kinase that is highly homologous to human integrin-linked kinase (1997), Biochim. Biophys. Acta, 1358, 215-220.
[Dedhar 2000] Dedhar, S. Cell-substrate interactions and signaling through ILK (2000), Curr. Opin. Cell Biol., 12, 250-256.
[Hannigan 1996] Hannigan, G.E.; Leung-Hagesteijn, C.; Fitz-Gibbon, L.; Coppolino, M.G.; Radeva, G.; Filmus, J.; Bell, J.C.; Dedhar, S. Regulation of cell adhesion and anchorage-dependent growth by a new beta 1-integrin-linked protein kinase (1996), Nature, 379, 91-96.
[Muzio 1997] Muzio, M.; Ni, J.; Feng, P.; Dixit, V.M. IRAK (Pelle) family member IRAK-2 and MyD88 as proximal mediators of IL-1 signaling (1997), Science, 278, 1612-1615.
[Cao 1996] Cao, Z.; Henzel, W.J.; Gao, X. IRAK: a kinase associated with the interleukin-1 receptor (1996), Science, 271, 1128-1131.
[Trofimova 1996] Trofimova, M.; Sprenkle, A.B.; Green, M.; Sturgill, T.W.; Goebl, M.G.; Harrington, M.A. Developmental and tissue-specific expression of mouse pelle-like protein kinase (1996), J. Biol. Chem., 271, 17609-17612.
[Thome 1998] Thome, M.; Hofmann, K.; Burns, K.; Martinon, F.; Bodmer, J.L.; Mattmann, C.; Tschopp, J. Identification of CARDIAK, a RIP-like kinase that associates with caspase-1 (1998), Curr. Biol., 8, 885-888.
[Campbell 1995] Campbell, S.D.; Sprenger, F.; Edgar, B.A.; O'Farrell, P.H. Drosophila Wee1 kinase rescues fission yeast from mitotic catastrophe and phosphorylates Drosophila Cdc2 in vitro (1995), Mol. Biol. Cell, 6, 1333-1347.
[Roskoski 2004] Roskoski, R.Jr. Src protein-tyrosine kinase structure and regulation (2004), Biochem. Biophys. Res. Commun., 324, 1155-1164.
[Bain 2003] Bain, J.; McLauchlan, H.; Elliott, M.; Cohen, P. The specificities of protein kinase inhibitors: an update (2003), Biochem. J., 371, 199-204.
[Piccardoni 2004] Piccardoni, P.; Manarini, S.; Federico, L.; Bagoly, Z.; Pecce, R.; Martelli, N.; Piccoli, A.; Totani, L.; Cerletti, C.; Evangelista, V. SRC-dependent outside-in signalling is a key step in the process of autoregulation of beta2 integrins in polymorphonuclear cells (2004), Biochem. J., 380, 57-65.
[Takashima 2003] Takashima, Y.; Delfino, F.J.; Engen, J.R.; Superti-Furga, G.; Smithgall, T.E. Regulation of c-Fes tyrosine kinase activity by coiled-coil and SH2 domains: analysis with Saccharomyces cerevisiae (2003), Biochemistry, 42, 3567-3574.
[Lin 2005a] Lin, X.; Ayrapetov, M.K.; Lee, S.; Parang, K.; Sun, G. Probing the communication between the regulatory and catalytic domains of a protein tyrosine kinase, Csk (2005), Biochemistry, 44, 1561-1567.
[Nore 2003] Nore, B.F.; Mattsson, P.T.; Antonsson, P.; Backesjo, C.M.; Westlund, A.; Lennartsson, J.; Hansson, H.; Low, P.; Ronnstrand, L.; Smith, C.I. Identification of phosphorylation sites within the SH3 domains of Tec family tyrosine kinases (2003), Biochim. Biophys. Acta, 1645, 123-132.
[Xu 2004] Xu, J.; Sun, L.; Ghosh, I.; Xu, M.Q. Western blot analysis of Src kinase assays using peptide substrates ligated to a carrier protein (2004), Biotechniques, 36; 976-978, 980-971.
[Lin 2005b] Lin, X.; Ayrapetov, M.K.; Sun, G. Characterization of the interactions between the active site of a protein tyrosine kinase and a divalent metal activator (2005), BMC Biochem., 6, 25.
[Backlund 2005] Backlund, M.; Ingelman-Sundberg, M. Regulation of aryl hydrocarbon receptor signal transduction by protein tyrosine kinases (2005), Cell. Signal., 17, 39-48.
[Clark 2005] Clark, D.D.; Peterson, B.R. Fluorescence-based cloning of a protein tyrosine kinase with a yeast tribrid system (2005), ChemBioChem, 6, 1442-1448.
[Hollosy 2004] Hollosy, F.; Keri, G. Plant-derived protein tyrosine kinase inhibitors as anticancer agents (2004), Curr. Med. Chem. Anticancer Agents, 4, 173-197.
[Senis 2003] Senis, Y.A.; Craig, A.W.; Greer, P.A. Fps/Fes and Fer protein-tyrosine kinases play redundant roles in regulating hematopoiesis (2003), Exp. Hematol., 31, 673-681.
[Sangrar 2004] Sangrar, W.; Gao, Y.; Bates, B.; Zirngibl, R.; Greer, P.A. Activated Fps/Fes tyrosine kinase regulates erythroid differentiation and survival (2004), Exp. Hematol., 32, 935-945.
[Mikkola 2003] Mikkola, E.T.; Bergman, M. Conserved hydrophobicity in the SH2-kinase linker is required for catalytic activity of Csk and CHK (2003), FEBS Lett., 544, 11-14.
[Grossmann 2004] Grossmann, A.H.; Kolibaba, K.S.; Willis, S.G.; Corbin, A.S.; Langdon, W.S.; Deininger, M.W.; Druker, B.J. Catalytic domains of tyrosine kinases determine the phosphorylation sites within c-Cbl (2004), FEBS Lett., 577, 555-562.
[Kim 2003a] Kim, J.; Ogata, Y.; Feldman, R.A. Fes tyrosine kinase promotes survival and terminal granulocyte differentiation of factor-dependent myeloid progenitors (32D) and activates lineage-specific transcription factors (2003), J. Biol. Chem., 278, 14978-14984.
[Lin 2003] Lin, X.; Lee, S.; Sun, G. Functions of the activation loop in Csk protein-tyrosine kinase (2003), J. Biol. Chem., 278, 24072-24077.
[Crosby 2003] Crosby, D.; Poole, A.W. Physical and functional interaction between protein kinase C delta and Fyn tyrosine kinase in human platelets (2003), J. Biol. Chem., 278, 24533-24541.
[Kim 2003b] Kim, H.Y.; Park, E.J.; Joe, E.H.; Jou, I. Curcumin suppresses Janus kinase-STAT inflammatory signaling through activation of Src homology 2 domain-containing tyrosine phosphatase 2 in brain microglia (2003), J. Immunol., 171, 6072-6079.
[Laurent 2004] Laurent, C.E.; Delfino, F.J.; Cheng, H.Y.; Smithgall, T.E. The human c-Fes tyrosine kinase binds tubulin and microtubules through separate domains and promotes microtubule assembly (2004), Mol. Cell. Biol., 24, 9351-9358.
[Brdicka 2005] Brdicka, T.; Kadlecek, T.A.; Roose, J.P.; Pastuszak, A.W.; Weiss, A. Intramolecular regulatory switch in ZAP-70: analogy with receptor tyrosine kinases (2005), Mol. Cell. Biol., 25, 4924-4933.
[Meyn 2005] Meyn, M.A., 3rd; Schreiner, S.J.; Dumitrescu, T.P.; Nau, G.J.; Smithgall, T.E. Src family kinase activity is required for murine embryonic stem cell growth and differentiation (2005), Mol. Pharmacol., 68, 1320-1330.
[Zhu 2000] Zhu, H.; Klemic, J.F.; Chang, S.; Bertone, P.; Casamayor, A.; Klemic, K.G.; Smith, D.; Gerstein, M.; Reed, M.A.; Snyder, M. Analysis of yeast protein kinases using protein chips (2000), Nat. Genet., 26, 283-289.
[Lee 2003] Lee, S.; Lin, X.; Nam, N.H.; Parang, K.; Sun, G. Determination of the substrate-docking site of protein tyrosine kinase C-terminal Src kinase (2003), Proc. Natl. Acad. Sci. USA, 100, 14707-14712.
[Ayrapetov 2003] Ayrapetov, M.K.; Lee, S.; Sun, G. Expression, purification, and biochemical characterization of Chk, a soluble protein tyrosine kinase (2003), Protein Expr. Purif., 29, 148-155.
[Okutani 2006] Okutani, D.; Lodyga, M.; Han, B.; Liu, M. Src protein tyrosine kinase family and acute inflammatory responses (2006), Am. J. Physiol. Lung Cell Mol. Physiol., 291, L129-L141.
[Tang 2007] Tang, X.; Feng, Y.; Ye, K. Src-family tyrosine kinase fyn phosphorylates phosphatidylinositol 3-kinase enhancer-activating Akt, preventing its apoptotic cleavage and promoting cell survival (2007), Cell Death Differ., 14, 368-377.
[Hu 2007] Hu, X.; Dang, Y.; Tenney, K.; Crews, P.; Tsai, C.W.; Sixt, K.M.; Cole, P.A.; Liu, J.O. Regulation of c-Src nonreceptor tyrosine kinase activity by bengamide A through inhibition of methionine aminopeptidases (2007), Chem. Biol., 14, 764-774.
[Matsui 2007] Matsui, A.; Okigaki, M.; Amano, K.; Adachi, Y.; Jin, D.; Takai, S.; Yamashita, T.; Kawashima, S.; Kurihara, T.; Miyazaki, M.; Tateishi, K.; Matsunaga, S.; Katsume, A.; Honshou, S.; Takahashi, T.; Matoba, S.; Kusaba, T.; Tatsumi, T.; Matsubara, H. Central role of calcium-dependent tyrosine kinase PYK2 in endothelial nitric oxide synthase-mediated angiogenic response and vascular function (2007), Circulation, 116, 1041-1051.
[Angelucci 2007] Angelucci, A.; Bologna, M. Targeting vascular cell migration as a strategy for blocking angiogenesis: the central role of focal adhesion protein tyrosine kinase family (2007), Curr. Pharm. Des., 13, 2129-2145.
[Ortolano 2006] Ortolano, S.; Hwang, I.Y.; Han, S.B.; Kehrl, J.H. Roles for phosphoinositide 3-kinases, Brutons tyrosine kinase, and Jun kinases in B lymphocyte chemotaxis and homing (2006), Eur. J. Immunol., 36, 1285-1295.
[Nakayama 2006] Nakayama, Y.; Kawana, A.; Igarashi, A.; Yamaguchi, N. Involvement of the N-terminal unique domain of Chk tyrosine kinase in Chk-induced tyrosine phosphorylation in the nucleus (2006), Exp. Cell Res., 312, 2252-2263.
[Xu 2007] Xu, D.; Kishi, H.; Kawamichi, H.; Kajiya, K.; Takada, Y.; Kobayashi, S. Involvement of Fyn tyrosine kinase in actin stress fiber formation in fibroblasts (2007), FEBS Lett., 581, 5227-5233.
[Jing 2007] Jing, Y.; Wang, M.; Tang, W.; Qi, T.; Gu, C.; Hao, S.; Zeng, X. c-Abl tyrosine kinase activates p21 transcription via interaction with p53 (2007), J. Biochem., 141, 621-626.
[McGarrigle 2006] McGarrigle, D.; Shan, D.; Yang, S.; Huang, X.Y. Role of tyrosine kinase Csk in G protein-coupled receptor- and receptor tyrosine kinase-induced fibroblast cell migration (2006), J. Biol. Chem., 281, 10583-10588.
[Liu 2006] Liu, H.; Nakazawa, T.; Tezuka, T.; Yamamoto, T. Physical and functional interaction of Fyn tyrosine kinase with a brain-enriched Rho GTPase-activating protein TCGAP (2006), J. Biol. Chem., 281, 23611-23619.
[Chong 2006] Chong, Y.P.; Chan, A.S.; Chan, K.C.; Williamson, N.A.; Lerner, E.C.; Smithgall, T.E.; Bjorge, J.D.; Fujita, D.J.; Purcell, A.W.; Scholz, G.; Mulhern, T.D.; Cheng, H.C. C-terminal Src kinase-homologous kinase (CHK), a unique inhibitor inactivating multiple active conformations of Src family tyrosine kinases (2006), J. Biol. Chem., 281, 32988-32999.
[Lee 2006] Lee, S.; Ayrapetov, M.K.; Kemble, D.J.; Parang, K.; Sun, G. Docking-based substrate recognition by the catalytic domain of a protein tyrosine kinase, C-terminal Src kinase (Csk) (2006), J. Biol. Chem., 281, 8183-8189.
[Doyle 2007] Doyle, S.L.; Jefferies, C.A.; Feighery, C.; Oneill, L.A. Signaling by Toll-like receptors -8 and -9 requires Brutons tyrosine kinase (2007), J. Biol. Chem., 282, 36953-36960.
[Dinh 2007] Dinh, M.; Grunberger, D.; Ho, H.; Tsing, S.Y.; Shaw, D.; Lee, S.; Barnett, J.; Hill, R.J.; Swinney, D.C.; Bradshaw, J.M. Activation mechanism and steady state kinetics of Brutons tyrosine kinase (2007), J. Biol. Chem., 282, 8768-8776.
[Schmidt 2006] Schmidt, N.W.; Thieu, V.T.; Mann, B.A.; Ahyi, A.N.; Kaplan, M.H. Brutons tyrosine kinase is required for TLR-induced IL-10 production (2006), J. Immunol., 177, 7203-7210.
[Beacham 2007] Beacham, D.; Ahn, M.; Catterall, W.A.; Scheuer, T. Sites and molecular mechanisms of modulation of Na(V)1.2 channels by Fyn tyrosine kinase (2007), J. Neurosci., 27, 11543-11551.
[Pereira 2007] Pereira, D.B.; Chao, M.V. The tyrosine kinase Fyn determines the localization of TrkB receptors in lipid rafts (2007), J. Neurosci., 27, 4859-4869.
[Nagar 2006] Nagar, B.; Hantschel, O.; Seeliger, M.; Davies, J.M.; Weis, W.I.; Superti-Furga, G.; Kuriyan, J. Organization of the SH3-SH2 unit in active and inactive forms of the c-Abl tyrosine kinase (2006), Mol. Cell, 21, 787-798.
[Lopez-Herrera 2007] Lopez-Herrera, G.; Berron-Ruiz, L.; Mogica-Martinez, D.; Espinosa-Rosales, F.; Santos-Argumedo, L. Characterization of Brutons tyrosine kinase mutations in Mexican patients with X-linked agammaglobulinemia (2007), Mol. Immunol., 45, 1094-1098.
[Lemeer 2007] Lemeer, S.; Jopling, C.; Naji, F.; Ruijtenbeek, R.; Slijper, M.; Heck, A.J.; den Hertog, J. Protein-tyrosine kinase activity profiling in knock down zebrafish embryos (2007), PLoS ONE, 7, 581.
[Hantschel 2007] Hantschel, O.; Rix, U.; Schmidt, U.; Buerckstuemmer, T.; Kneidinger, M.; Schuetze, G.; Colinge, J.; Bennett, K.L.; Ellmeier, W.; Valent, P.; Superti-Furga, G. The Btk tyrosine kinase is a major target of the Bcr-Abl inhibitor dasatinib (2007), Proc. Natl. Acad. Sci. USA, 104, 13283-13288.
[Lacour 2006] Lacour, S.; Doublet, P.; Obadia, B.; Cozzone, A.J.; Grangeasse, C. A novel role for protein-tyrosine kinase Etk from Escherichia coli K-12 related to polymyxin resistance (2006), Res. Microbiol., 157, 637-641.
[Murayama 2008] Murayama, K.; Kato-Murayama, M.; Mishima, C.; Akasaka, R.; Shirouzu, M.; Fukui, Y.; Yokoyama, S. Crystal structure of the Brutons tyrosine kinase PH domain with phosphatidylinositol (2008), Biochem. Biophys. Res. Commun., 377, 23-28.
[Xiong 2008] Xiong, X.; Cui, P.; Hossain, S.; Xu, R.; Warner, B.; Guo, X.; An, X.; Debnath, A.K.; Cowburn, D.; Kotula, L. Allosteric inhibition of the nonMyristoylated c-Abl tyrosine kinase by phosphopeptides derived from Abi1/Hssh3bp1 (2008), Biochim. Biophys. Acta, 1783, 737-747.
[Sirvent 2008] Sirvent, A.; Benistant, C.; Roche, S. Cytoplasmic signalling by the c-Abl tyrosine kinase in normal and cancer cells (2008), Biol. Cell., 100, 617-631.
[Radi 2008] Radi, M.; Crespan, E.; Botta, G.; Falchi, F.; Maga, G.; Manetti, F.; Corradi, V.; Mancini, M.; Santucci, M.A.; Schenone, S.; Botta, M. Discovery and SAR of 1,3,4-thiadiazole derivatives as potent Abl tyrosine kinase inhibitors and cytodifferentiating agents (2008), Bioorg. Med. Chem. Lett., 18, 1207-1211.
[Bardelle 2008] Bardelle, C.; Cross, D.; Davenport, S.; Kettle, J.G.; Ko, E.J.; Leach, A.G.; Mortlock, A.; Read, J.; Roberts, N.J.; Robins, P.; Williams, E.J. Inhibitors of the tyrosine kinase EphB4. Part 1: Structure-based design and optimization of a series of 2,4-bis-anilinopyrimidines (2008), Bioorg. Med. Chem. Lett., 18, 2776-2780.
[Palmer 2008] Palmer, C.D.; Mutch, B.E.; Workman, S.; McDaid, J.P.; Horwood, N.J.; Foxwell, B.M. Bmx tyrosine kinase regulates TLR4-induced IL-6 production in human macrophages independently of p38 MAPK and NFkappaB activity (2008), Blood, 111, 1781-1788.
[Huang 2008] Huang, Y.; Comiskey, E.O.; Dupree, R.S.; Li, S.; Koleske, A.J.; Burkhardt, J.K. The c-Abl tyrosine kinase regulates actin remodeling at the immune synapse (2008), Blood, 112, 111-119.
[Shinohara 2008] Shinohara, M.; Koga, T.; Okamoto, K.; Sakaguchi, S.; Arai, K.; Yasuda, H.; Takai, T.; Kodama, T.; Morio, T.; Geha, R.S.; Kitamura, D.; Kurosaki, T.; Ellmeier, W.; Takayanagi, H. Tyrosine kinases Btk and Tec regulate osteoclast differentiation by linking RANK and ITAM signals (2008), Cell, 132, 794-806.
[Perez de Diego 2008] Perez de Diego, R.; Lopez-Granados, E.; Rivera, J.; Ferreira, A.; Fontan, G.; Bravo, J.; Garcia Rodriguez, M.C.; Bolland, S. Naturally occurring Brutons tyrosine kinase mutations have no dominant negative effect in an X-linked agammaglobulinaemia cellular model (2008), Clin. Exp. Immunol., 152, 33-38.
[Lee 2008b] Lee, K.G.; Xu, S.; Wong, E.T.; Tergaonkar, V.; Lam, K.P. Brutons tyrosine kinase separately regulates NFkappaB p65RelA activation and cytokine interleukin (IL)-10/IL-12 production in TLR9-stimulated B Cells (2008), J. Biol. Chem., 283, 11189-11198.
[Lee 2008c] Lee, S.H.; Kim, T.; Jeong, D.; Kim, N.; Choi, Y. The tec family tyrosine kinase Btk Regulates RANKL-induced osteoclast maturation (2008), J. Biol. Chem., 283, 11526-11534.
[Alvarez 2008] Alvarez, S.E.; Seguin, L.R.; Villarreal, R.S.; Nahmias, C.; Ciuffo, G.M. Involvement of c-Src tyrosine kinase in SHP-1 phosphatase activation by Ang II AT2 receptors in rat fetal tissues (2008), J. Cell. Biochem., 105, 703-711.
[Semaan 2008] Semaan, N.; Alsaleh, G.; Gottenberg, J.E.; Wachsmann, D.; Sibilia, J. Etk/BMX, a Btk family tyrosine kinase, and Mal contribute to the cross-talk between MyD88 and FAK pathways (2008), J. Immunol., 180, 3485-3491.
[Jongstra-Bilen 2008] Jongstra-Bilen, J.; Puig Cano, A.; Hasija, M.; Xiao, H.; Smith, C.I.; Cybulsky, M.I. Dual functions of Brutons tyrosine kinase and Tec kinase during Fcgamma receptor-induced signaling and phagocytosis (2008), J. Immunol., 181, 288-298.
[Lin 2008a] Lin, L.G.; Xie, H.; Li, H.L.; Tong, L.J.; Tang, C.P.; Ke, C.Q.; Liu, Q.F.; Lin, L.P.; Geng, M.Y.; Jiang, H.; Zhao, W.M.; Ding, J.; Ye, Y. Naturally occurring homoisoflavonoids function as potent protein tyrosine kinase inhibitors by c-Src-based high-throughput screening (2008), J. Med. Chem., 51, 4419-4429.
[Shani 2009] Shani, V.; Bromberg, Y.; Sperling, O.; Zoref-Shani, E. Involvement of Src Tyrosine Kinases (SFKs) and of Focal Adhesion Kinase (FAK) in the injurious mechanism in rat primary neuronal cultures exposed to chemical ischemia (2009), J. Mol. Neurosci., 37, 50-59.
[Amanchy 2008] Amanchy, R.; Zhong, J.; Molina, H.; Chaerkady, R.; Iwahori, A.; Kalume, D.E.; Gr?nborg, M.; Joore, J.; Cope, L.; Pandey, A. Identification of c-Src tyrosine kinase substrates using mass spectrometry and peptide microarrays (2008), J. Proteome Res., 7, 3900-3910.
[MacPartlin 2008] MacPartlin, M.; Smith, A.M.; Druker, B.J.; Honigberg, L.A.; Deininger, M.W. Brutons tyrosine kinase is not essential for Bcr-Abl-mediated transformation of lymphoid or myeloid cells (2008), Leukemia, 22, 1354-1360.
[Bordeleau 2008] Bordeleau, L.J.; Leclerc, P. Expression of hck-tr, a truncated form of the src-related tyrosine kinase hck, in bovine spermatozoa and testis (2008), Mol. Reprod. Dev., 75, 828-837.
[Lin 2008b] Lin, J.; Arlinghaus, R. Activated c-Abl tyrosine kinase in malignant solid tumors (2008), Oncogene, 27, 4385-4391.
[de Heer 2008] de Heer, P.; Koudijs, M.M.; van de Velde, C.J.; Aalbers, R.I.; Tollenaar, R.A.; Putter, H.; Morreau, J.; van de Water, B.; Kuppen, P.J. Combined expression of the non-receptor protein tyrosine kinases FAK and Src in primary colorectal cancer is associated with tumor recurrence and metastasis formation (2008), Eur. J. Surg. Oncol., 34, 1253-1261.
[Ghoreschi 2009] Ghoreschi, K.; Laurence, A.; OShea, J.J. Janus kinases in immune cell signaling (2009), Immunol. Rev., 228, 273-287.
[Lee 2009b] Lee, W.H.; Liu, F.H.; Lin, J.Y.; Huang, S.Y.; Lin, H.; Liao, W.J.; Huang, H.M. JAK pathway induction of c-Myc critical to IL-5 stimulation of cell proliferation and inhibition of apoptosis (2009), J. Cell. Biochem., 106, 929-936.
[Walz 2008] Walz, C.; Cross, N.C.; Van Etten, R.A.; Reiter, A. Comparison of mutated ABL1 and JAK2 as oncogenes and drug targets in myeloproliferative disorders (2008), Leukemia, 22, 1320-1334.
[Burger 2009] Burger, R.; Le Gouill, S.; Tai, Y.T.; Shringarpure, R.; Tassone, P.; Neri, P.; Podar, K.; Catley, L.; Hideshima, T.; Chauhan, D.; Caulder, E.; Neilan, C.L.; Vaddi, K.; Li, J.; Gramatzki, M.; Fridman, J.S.; Anderson, K.C. Janus kinase inhibitor INCB20 has antiproliferative and apoptotic effects on human myeloma cells in vitro and in vivo (2009), Mol. Cancer Ther., 8, 26-35.
[Li 2010a] Li, J.; Favata, M.; Kelley, J.A.; Caulder, E.; Thomas, B.; Wen, X.; Sparks, R.B.; Arvanitis, A.; Rogers, J.D.; Combs, A.P.; Vaddi, K.; Solomon, K.A.; Scherle, P.A.; Newton, R.; Fridman, J.S. INCB16562, a JAK1/2 selective inhibitor, is efficacious against multiple myeloma cells and reverses the protective effects of cytokine and stromal cell support (2010), Neoplasia, 12, 28-38.
[Monroe 2009] Monroe, R.K.; Halvorsen, S.W. Environmental toxicants inhibit neuronal Jak tyrosine kinase by mitochondrial disruption (2009), Neurotoxicology, 30, 589-598.
[Yamaoka 2009] Yamaoka, K.; Tanaka, Y. Jak inhibitor: possibility and mechanism as a new disease modifying anti-rheumatic drug (2009), Nihon Rinsho Meneki Gakkai Kaishi, 32, 85-91.
[Liang 2009] Liang, Y.; Jin, Y.; Li, Y. Expression of JAKs/STATs pathway molecules in rat model of rapid focal segmental glomerulosclerosis (2009), Pediatr. Nephrol., 24, 1661-1671.
[Issigonis 2009] Issigonis, M.; Tulina, N.; de Cuevas, M.; Brawley, C.; Sandler, L.; Matunis, E. JAK-STAT signal inhibition regulates competition in the Drosophila testis stem cell niche (2009), Science, 326, 153-156.
[Vainchenker 2008] Vainchenker, W.; Dusa, A.; Constantinescu, S.N. JAKs in pathology: role of Janus kinases in hematopoietic malignancies and immunodeficiencies (2008), Semin. Cell Dev. Biol., 19, 385-393.
[Yang 2010] Yang, X.; Kinoshita, T.; Gouda, M.; Yokota, K.; Tada, T. A silent mutation made possible efficient production of active human Frk tyrosine kinase in Escherichia coli (2010), Biosci. Biotechnol. Biochem., 74, 125-128.
[Fei 2010] Fei, F.; Kweon, S.; Haataja, L.; De Sepulveda, P.; Groffen, J.; Heisterkamp, N. The Fer tyrosine kinase regulates interactions of Rho GDP-dissociation inhibitor alpha with the small GTPase Rac (2010), BMC Biochem., 11, 48.
[Bao 2012] Bao, Y.; Zheng, J.; Han, C.; Jin, J.; Han, H.; Liu, Y.; Lau, Y.; Tu, W.; Cao, X. Tyrosine kinase Btk is required for NK cell activation (2012), J. Biol. Chem., 287, 23769-23778.
[Tong 2013] Tong, H.; Zhao, B.; Shi, H.; Ba, X.; Wang, X.; Jiang, Y.; Zeng, X. c-Abl tyrosine kinase plays a critical role in beta2 integrin-dependent neutrophil migration by regulating Vav1 activity (2013), J. Leukoc. Biol., 93, 611-622.
[He 2010] He, X.; Zheng, Z.; Song, T.; Wei, C.; Ma, H.; Ma, Q.; Zhang, Y.; Xu, Y.; Shi, W.; Ye, Q.; Zhong, H. c-Abl regulates estrogen receptor alpha transcription activity through its stabilization by phosphorylation (2010), Oncogene, 29, 2238-2251.
[Ma 2012] Ma, Y.C.; Shi, C.; Zhang, Y.N.; Wang, L.G.; Liu, H.; Jia, H.T.; Zhang, Y.X.; Sarkar, F.H.; Wang, Z.S. The tyrosine kinase c-Src directly mediates growth factor-induced Notch-1 and Furin interaction and Notch-1 activation in pancreatic cancer cells (2012), PLoS ONE, 7, e33414.
[Ko 2010] Ko, H.S.; Lee, Y.; Shin, J.H.; Karuppagounder, S.S.; Gadad, B.S.; Koleske, A.J.; Pletnikova, O.; Troncoso, J.C.; Dawson, V.L.; Dawson, T.M. Phosphorylation by the c-Abl protein tyrosine kinase inhibits parkin's ubiquitination and protective function (2010), Proc. Natl. Acad. Sci. USA, 107, 16691-16696.
[Marcotte 2010] Marcotte, D.; Liu, Y.; Arduini, R.; Hession, C.; Miatkowski, K.; Wildes, C.; Cullen, P.; Hong, V.; Hopkins, B.; Mertsching, E.; Jenkins, T.; Romanowski, M.; Baker, D.; Silvian, L. Structures of human Bruton's tyrosine kinase in active and inactive conformations suggest a mechanism of activation for TEC family kinases (2010), Protein Sci., 19, 429-439.
[Badger 2016] Badger, J.; Grover, P.; Shi, H.; Panjarian, S.B.; Engen, J.R.; Smithgall, T.E.; Makowski, L. c-Abl tyrosine kinase adopts multiple active conformational states in solution (2016), Biochemistry, 55, 3251-3260.
[Baldwin 2014] Baldwin, G.S.; Lio, D.S.; Ferrand, A.; Catimel, B.; Shehan, B.P.; Norton, R.S.; Cheng, H.C. Activation of Src family tyrosine kinases by ferric ions (2014), Biochim. Biophys. Acta, 1844, 487-496.
[Lin 2013] Lin, Y.L.; Roux, B. Computational analysis of the binding specificity of Gleevec to Abl, c-Kit, Lck, and c-Src tyrosine kinases (2013), J. Am. Chem. Soc., 135, 14741-14753.
[Wu 2015] Wu, Y.; Span, L.M.; Nygren, P.; Zhu, H.; Moore, D.T.; Cheng, H.; Roder, H.; DeGrado, W.F.; Bennett, J.S. The tyrosine kinase c-Src specifically binds to the active integrin alphaIIbbeta3 to initiate outside-in signaling in platelets (2015), J. Biol. Chem., 290, 15825-15834.
[Reuven 2015] Reuven, N.; Adler, J.; Porat, Z.; Polonio-Vallon, T.; Hofmann, T.G.; Shaul, Y. The tyrosine kinase c-Abl promotes homeodomain-interacting protein kinase 2 (HIPK2) accumulation and activation in response to DNA damage (2015), J. Biol. Chem., 290, 16478-16488.
[Nuendel 2013] Nuendel, K.; Busto, P.; Debatis, M.; Marshak-Rothstein, A. The role of Bruton's tyrosine kinase in the development and BCR/TLR-dependent activation of AM14 rheumatoid factor B cells (2013), J. Leukoc. Biol., 94, 865-875.
[De Lucca 2016] De Lucca, G.; Shi, Q.; Liu, Q.; Batt, D.; Beaudoin Bertrand, M.; Rampulla, R.; Mathur, A.; Discenza, L.; DArienzo, C.; Dai, J.; Obermeier, M.; Vickery, R.; Zhang, Y.; Yang, Z.; Marathe, P.; Tebben, A.; Muckelbauer, J.; Chang, C.; Zhang, H.; Gillooly, K.; Small molecule reversible inhibitors of Bruton's tyrosine kinase (BTK): structure-activity relationships leading to the identification of 7-(2-hydroxypropan-2-yl)-4-[2-methyl-3-(4-oxo-3,4-dihydroquinazolin-3-yl)phenyl]-9H-carbazole-1-carboxamide (BMS-935177) (2016), J. Med. Chem., 59, 7915-7935.
[Zhang 2014] Zhang, X.; Simerly, C.; Hartnett, C.; Schatten, G.; Smithgall, T.E. Src-family tyrosine kinase activities are essential for differentiation of human embryonic stem cells (2014), Stem Cell Res., 13, 379-389.
[Zou 2016] Zou, Y.; Xiao, J.; Tu, Z.; Zhang, Y.; Yao, K.; Luo, M.; Ding, K.; Zhang, Y.; Lai, Y. Structure-based discovery of novel 4,5,6-trisubstituted pyrimidines as potent covalent Brutons tyrosine kinase inhibitors (2016), Bioorg. Med. Chem. Lett., 26, 3052-3059 .
[Yogo 2016] Yogo, T.; Nagamiya, H.; Seto, M.; Sasaki, S.; Shih-Chung, H.; Ohba, Y.; Tokunaga, N.; Lee, G.N.; Rhim, C.Y.; Yoon, C.H.; Cho, S.Y.; Skene, R.; Yamamoto, S.; Satou, Y.; Kuno, M.; Miyazaki, T.; Nakagawa, H.; Okabe, A.; Marui, S.; Aso, K.; Yoshida, M. Structure-based design and synthesis of 3-amino-1,5-dihydro-4H-pyrazolopyridin-4-one derivatives as tyrosine kinase 2 inhibitors (2016), J. Med. Chem., 59, 733-749 .